MNXR145598: L-methionine:tRNAMet ligase (AMP-forming)

Reaction: diphosphate (MNXM11) + AMP (MNXM728294) + L-Methionyl-tRNA (MNXM741321) = ATP (MNXM3) + L-methionine (MNXM738804) + elongator tRNAMet (MNXM90882)
Not balanced or not checked.
Compounds:
- diphosphate (MNXM11; chebi:33019), HO7P2, charge -3, SMILES [H]OP(=O)([O-])OP(=O)([O-])[O-]
- AMP (MNXM728294; chebi:456215), C10H12N5O7P, charge -2, SMILES NC1=NC=NC2=C1N=CN2[C@@H]1O[C@H](COP(=O)([O-])[O-])[C@@H](O)[C@H]1O
- L-Methionyl-tRNA (MNXM741321; keggC:C02430), C25H38N6O17P2S*2, charge 0, SMILES [*][C@@H]1O[C@H](CO)[C@@H](OP(=O)(O)OC[C@H]2O[C@@H]([*])[C@H](O)[C@@H]2OP(=O)(O)OC[C@H]2O[C@@H](N3C=NC4=C3N=CN=C4N)[C@H](OC(=O)[C@@H](N)CCSC)[C@@H]2O)[C@H]1O
- ATP (MNXM3; chebi:30616), C10H12N5O13P3, charge -4, SMILES NC1=NC=NC2=C1N=CN2[C@@H]1O[C@H](COP(=O)([O-])OP(=O)([O-])OP(=O)([O-])[O-])[C@@H](O)[C@H]1O
- L-methionine (MNXM738804; chebi:57844), C5H11NO2S, charge 0, SMILES CSCC[C@H]([NH3+])C(=O)[O-]
- elongator tRNAMet (MNXM90882; metacycM:Elongation-tRNAMet), C28H34N11O21P3*, charge -3, SMILES [*]OP(=O)([O-])OC[C@H]1O[C@@H](N2C=CC(N)=NC2=O)[C@H](O)[C@@H]1OP(=O)([O-])OC[C@H]1O[C@@H](N2C=CC(N)=NC2=O)[C@H](O)[C@@H]1OP(=O)([O-])OC[C@H]1O[C@@H](N2C=NC3=C(N)N=CN=C32)[C@H](O)[C@@H]1O
EC numbers: 6.1.1.10 (methionine--tRNA ligase)

The same reaction in each source database:
- KEGG R03659 (L-methionine:tRNAMet ligase (AMP-forming)): ATP + L-Methionine + tRNA(Met) <=> AMP + Diphosphate + L-Methionyl-tRNA
